Formation of the Editosome
Signed pathway graph from Reactome. Organism: Homo sapiens.

Stem-looped mRNA:ACF complex is a complex of ACF
Editosome for C to U editing is a complex of Stem-looped mRNA:ACF complex, APOBEC1

Genes (2): ACF, APOBEC1